# Metallothionein-1 (gene MT1, UniProt P58280, BMDBP01931)

Organism: Bos taurus
Type: enzyme
General function: Involved in cadmium ion binding
Specific function: Metallothioneins have a high content of cysteine residues that bind various heavy metals; these proteins are transcriptionally regulated by both heavy metals and glucocorticoids.

## Associated metabolites
Copper; Cadmium